BLOC1S1 (Homo sapiens): relations recorded in Comparative Toxicogenomics Database
Gene-to-gene relations here were derived automatically, often by joining two papers through a shared chemical. They need not mean that one gene acts on the other.

BLOC1S1 has its state changed by ADIPOQ [PMID 19081562, 29389661, 32088792]; AKR1C3 [PMID 19010312, 20036328, 29389661, 32088792]; AQP7 [PMID 11972053, 32406909]; AQP9 [PMID 11972053, 19341753, 32406909]; AS3MT [PMID 28537708, 32406909]; BMP15 [PMID 22366471, 29389661, 32088792]; BMP2 [PMID 23313114, 29389661, 32088792]; CGA [PMID 19501113, 20378682, 22451503, 29389661, 32088792]; CGB3 [PMID 8263139, 18191855, 19368227, 20130263, 22429990, 22461451 and 3 more]; CGB5 [PMID 8263139, 18191855, 19368227, 20130263, 22429990, 22461451 and 3 more]; CGB8 [PMID 8263139, 18191855, 19368227, 20130263, 22429990, 22461451 and 3 more]; COMT [PMID 15288375, 29389661, 32088792]; CTSL [PMID 23968587, 32406909]; CYP19A1 [PMID 9435150, 16024248, 16030167, 16054388, 16569475, 21259292 and 5 more]; CYP1A1 [PMID 29389661, 31374317, 32088792]; CYP2C19 [PMID 9714305, 29389661, 32088792]; ESR1 [PMID 16061840, 29389661, 32088792]; ESRRA [PMID 20351196, 29389661, 32088792]; FGF8 [PMID 29389661, 32088792]; FGF9 [PMID 22798350, 29389661, 32088792]; FSHB [PMID 8263139, 17028438, 18535249, 19081562, 19501113, 22067323 and 13 more]; GDF9 [PMID 22366471, 29389661, 32088792]; GSTO1 [PMID 16930657, 32406909]; HSD17B1 [PMID 16054388, 18855374, 29389661, 32088792]; HSD17B12 [PMID 16166196, 17280614, 17641292, 29389661, 32088792].
BLOC1S1 has its state changed by HSD17B2 [PMID 16054388, 29389661, 32088792]; HSD17B4 [PMID 16054388, 29389661, 32088792]; HSD17B7 [PMID 16054388, 29389661, 32088792]; IGF1 [PMID 17656051, 19081562, 21239528, 21315524, 22798350, 23152920 and 3 more]; IGF2 [PMID 24055520, 29389661, 32088792]; LHB [PMID 8263139, 19394185, 23433069, 29389661, 32088792]; NAMPT [PMID 23315983, 29389661, 32088792]; PNP [PMID 12928150, 19248796, 32406909]; PRL [PMID 2943108, 12650681, 29389661, 32088792]; SLCO1B1 [PMID 16479312, 32406909]; SULT1E1 [PMID 29389661, 32088792]; TGFB1 [PMID 18635743, 29389661, 32088792]; TNF [PMID 16030167, 29389661, 32088792].
BLOC1S1 is affected by 14-Deoxy-11,12-didehydroandrographolide [PMID 22101062]; 17beta-estradiol [PMID 23019147, 29389661, 32088792]; 2,2',4,4'-Tetrabromodiphenyl ether [PMID 19095052]; 4,4'-sulfonyldiphenol [PMID 29389661]; CGP 52608 [PMID 28238834]; FR900359 [PMID 37730182]; all-trans-retinoic acid [PMID 33167477]; aristolochic acid A [PMID 33212167]; arsenite(3-) [PMID 32406909]; bilirubin IXalpha [PMID 20196124]; bisphenol A [PMID 20678512, 25181051, 29389661, 30903817, 33221593, 33243503]; copper(II) oxide [PMID 22077320]; copper(II) sulfate [PMID 19549813]; cyclosporin A [PMID 20106945, 25562108]; cyproterone acetate [PMID 28751236]; diethylstilbestrol [PMID 36621641]; tris(2-butoxyethyl) phosphate [PMID 29024780]; tunicamycin [PMID 22378314]; valproic acid [PMID 29154799].
BLOC1S1 is in a complex with AR; ESR1; G3BP1; RORA.